Organism: Plasmodium falciparum 3D7
Source: Malaria Parasite Metabolic Pathways (MPMP)

Proteins in the map:
- PF3D7_0110600: phosphatidylinositol-4-phosphate 5-kinase
- PF3D7_0204500: aspartate transaminase
- PF3D7_0206700: adenylosuccinate lyase
- PF3D7_0211400: beta-ketoacyl-ACP synthase III oxoacyl-ACP synthase FABH
- PF3D7_0320500: nicotinamidase, putative
- PF3D7_0322100: mRNA-capping enzyme subunit beta
- PF3D7_0405700: lysine decarboxylase, putative
- PF3D7_0503100: 4-diphosphocytidyl-2-C-methyl-D-erythritol kinase, putative
- PF3D7_0508200: longevity-assurance (LAG1) protein, putative
- PF3D7_0510500: topoisomerase I
- PF3D7_0512700: orotate phosphoribosyltransferase
- PF3D7_0520500: phosphomethylpyrimidine kinase, putative
- PF3D7_0520600: bis(5'-nucleosyl)-tetraphosphatase [asymmetrical] Ap4A hydrolase
- PF3D7_0520900: S-adenosyl-L-homocysteine hydrolase adenosylhomocysteinase
- PF3D7_0530200: phosphoenolpyruvate/phosphate translocator, PPT
- PF3D7_0603300: dihydroorotate dehydrogenase
- PF3D7_0604700: glyoxalase I-like protein gilp
- PF3D7_0607300: uroporphyrinogen III decarboxylase
- PF3D7_0611100: succinate dehydrogenase subunit 3, putative
- PF3D7_0615100: enoyl-acyl carrier reductase
- PF3D7_0616000: pyridoxal kinase
- PF3D7_0623000: chorismate synthase
- PF3D7_0624000: hexokinase
- PF3D7_0624700: N-acetylglucosaminylphosphatidylinositol deacetylase, putative
- PF3D7_0625000: sphingomyelin synthase 1, putative
- PF3D7_0625100: sphingomyelin synthase 2, putative
- PF3D7_0626300: 3-oxoacyl-acyl-carrier protein synthase I/II
- PF3D7_0627800: acetyl-CoA synthetase
- PF3D7_0628300: choline/ethanolaminephosphotransferase, putative
- PF3D7_0629300: phospholipase, putative phosphatidylcholine-sterol acyltransferase, putative
- PF3D7_0630700: bifunctional methylenetetrahydrofolate dehydrogenase/cyclohydrolase, putative
- PF3D7_0704500: serine/threonine protein kinase, putative
- PF3D7_0704700: phosphopantetheine adenylyltransferase, putative
- PF3D7_0713400: GPCR-like receptor sr25; serpentine receptor SR25
- PF3D7_0801800: mannose-6-phosphate isomerase, putative
- PF3D7_0802000: glutamate dehydrogenase, putative
- PF3D7_0807100: parasite specific helicase 3
- PF3D7_0810800: hydroxymethyldihydropterin pyrophosphokinase-dihydropteroate synthase
- PF3D7_0815300: FAD-dependent monooxygenase, putative
- PF3D7_0816100: phosphopantothenoylcysteine decarboxylase, putative
- PF3D7_0906500: arginase
- PF3D7_0913300: conserved Plasmodium protein, unknown function
- PF3D7_0916000: major facilitator superfamily domain-containing protein, MFS2
- PF3D7_0918900: gamma-glutamylcysteine synthetase
- PF3D7_0919600: dolichyl-diphosphooligosaccharide--protein glycosyltransferase subunit wbp1, putative
- PF3D7_0920500: ADP-ribosylation factor, putative
- PF3D7_0920800: inosine-5'-monophosphate dehydrogenase
- PF3D7_0922200: S-adenosylmethionine synthetase
- PF3D7_0922400: para-aminobenzoic acid synthetase
- PF3D7_0922500: phosphoglycerate kinase
- PF3D7_0924000: patatin-like phospholipase, putative
- PF3D7_0924300: thiamine pyrophosphokinase
- PF3D7_0926700: glutamine-dependent NAD(+) synthetase, putative
- PF3D7_0927300: fumarate hydratase
- PF3D7_0928900: guanylate kinase
- PF3D7_1010300: succinate dehydrogenase subunit 4, putative
- PF3D7_1012400: hypoxanthine-guanine phosphoribosyltransferase
- PF3D7_1012500: phosphoglucomutase, putative
- PF3D7_1012600: GMP synthase [glutamine-hydrolyzing]
- PF3D7_1015000: FAD synthetase, putative
- PF3D7_1015800: ribonucleoside-diphosphate reductase small chain, putative
- PF3D7_1015900: enolase
- PF3D7_1017200: enoyl-CoA hydratase-related protein, putative
- PF3D7_1021600: deoxyribose-phosphate aldolase, putative
- PF3D7_1022800: 4-hydroxy-3-methylbut-2-en-1-yl diphosphate synthase (ferredoxin), putative
- PF3D7_1023200: orotidine 5'-phosphate decarboxylase
- PF3D7_1026900: biotin-protein ligase 1
- PF3D7_1028100: protoporphyrinogen oxidase
- PF3D7_1029600: adenosine deaminase
- PF3D7_1033100: S-adenosylmethionine decarboxylase/ornithine decarboxylase
- PF3D7_1037100: pyruvate kinase 2, pyrkii
- PF3D7_1104800: metabolite/drug transporter, putative
- PF3D7_1113700: glyoxalase I
- PF3D7_1116200: pyridoxine biosynthesis protein PDX2
- PF3D7_1122800: calcium-dependent protein kinase 6
- PF3D7_1123100: calcium-dependent protein kinase 7
- PF3D7_1126000: threonine--tRNA ligase
- PF3D7_1128400: geranylgeranyl pyrophosphate synthase, putative
- PF3D7_1132800: aquaglyceroporin
- PF3D7_1140000: carbonic anhydrase
- PF3D7_1142400: coproporphyrinogen-III oxidase HemF
- PF3D7_1147500: protein farnesyltransferase subunit beta
- PF3D7_1205700: targeted glyoxalase II
- PF3D7_1212500: glycerol-3-phosphate 1-O-acyltransferase
- PF3D7_1218600: arginine-tRNA ligase; arginyl-tRNA synthetase
- PF3D7_1219900: ribulose-phosphate 3-epimerase, putative
- PF3D7_1236800: protein-s-isoprenylcysteine o-methyltransferase
- PF3D7_1238600: sphingomyelin phosphodiesterase
- PF3D7_1251300: thymidylate kinase
- PF3D7_1252200: chitinase
- PF3D7_1308200: carbamoyl phosphate synthetase
- PF3D7_1308900: mRNA-decapping enzyme 2, putative
- PF3D7_1312600: 2-oxoisovalerate dehydrogenase subunit alpha, mitochondrial, putative
- PF3D7_1313200: methionyl-tRNA formyltransferase, putative
- PF3D7_1314200: telomerase reverse transcriptase
- PF3D7_1315600: CDP-diacylglycerol--inositol 3-phosphatidyltransferase phosphatidylinositol synthase
- PF3D7_1316600: CTP:phosphocholine cytidylyltransferase
- PF3D7_1323000: beta-hydroxyacyl-ACP dehydratase
- PF3D7_1324800: dihydrofolate synthase/folylpolyglutamate synthase
- PF3D7_1324900: L-lactate dehydrogenase
- PF3D7_1325200: lactate dehydrogenase
- PF3D7_1327600: nicotinamide/nicotinic acid mononucleotide adenylyltransferase
- PF3D7_1327800: ribose-phosphate pyrophosphokinase, putative
- PF3D7_1331000: protein kinase, putative
- PF3D7_1332600: DNA-(apurinic or apyrimidinic site) lyase 1
- PF3D7_1337200: 1-deoxy-D-xylulose 5-phosphate synthase
- PF3D7_1340900: sodium-dependent phosphate transporter, PiT
- PF3D7_1343000: phosphoethanolamine N-methyltransferase
- PF3D7_1344800: aspartate carbamoyltransferase
- PF3D7_1349400: cytidine and deoxycytidylate deaminase, putative
- PF3D7_1354500: adenylosuccinate synthetase
- PF3D7_1359100: riboflavin kinase, putative
- PF3D7_1360500: guanylyl cyclase beta
- PF3D7_1365600: DNA topoisomerase 6 subunit b, putative
- PF3D7_1367700: alanine--tRNA ligase
- PF3D7_1401800: choline kinase
- PF3D7_1404600: Adenylyl cyclase Aca
- PF3D7_1405600: ribonucleoside-diphosphate reductase small chain, putative
- PF3D7_1409900: cytidine diphosphate-diacylglycerol synthase
- PF3D7_1410200: CTP synthase
- PF3D7_1412600: deoxyhypusine synthase
- PF3D7_1414500: atypical protein kinase, ABC-1 family, putative
- PF3D7_1415700: serine palmitoyltransferase, putative
- PF3D7_1419300: glutathione S-transferase
- PF3D7_1419800: glutathione reductase
- PF3D7_1426700: phosphoenolpyruvate carboxylase
- PF3D7_1427100: lipase, putative
- PF3D7_1429400: rRNA (adenosine-2'-O-)-methyltransferase, putative
- PF3D7_1435300: glutamate synthase [NADH], putative
- PF3D7_1436000: glucose-6-phosphate isomerase
- PF3D7_1437200: ribonucleoside-diphosphate reductase large subunit, putative
- PF3D7_1437400: pantothenate kinase 2
- PF3D7_1438900: thioredoxin peroxidase 1
- PF3D7_1439400: cytochrome b-c1 complex subunit Rieske, putative
- PF3D7_1439900: triosephosphate isomerase
- PF3D7_1440300: delta-aminolevulinic acid dehydratase porphobilinogen synthase, HemB
- PF3D7_1443700: dephospho-CoA kinase
- PF3D7_1444800: fructose-bisphosphate aldolase
- PF3D7_1453800: glucose-6-phosphate dehydrogenase-6-phosphogluconolactonase
- PF3D7_1454700: 6-phosphogluconate dehydrogenase, decarboxylating, putative
- PF3D7_1456100: serine hydroxymethyltransferase
- PF3D7_1462800: glyceraldehyde-3-phosphate dehydrogenase
- PF3D7_1464600: serine/threonine protein phosphatase uis2, putative
- PF3D7_1467300: 1-deoxy-D-xylulose 5-phosphate reductoisomerase
- PF3D7_1472900: dihydroorotase, putative
- PF3D7_1479000: acyl-CoA synthetase

Pathway name: Single Gene/enzyme deletions predicted to cause impairment of metabolic networks

Category: Genetic Information Processing > Replication
